Regulon: AdcR regulon
Species: Streptococcus mitis B6
Database: RegPrecise 3
Biological process: Zinc homeostasis
Effector: Zinc ion, (Zn2+)
Regulator family: MarR
Regulator locus tag: smi_2027
Regulog: AdcR - Streptococcaceae
Regulator type: Transcription factor
Regulation mode: repressor
Size: 8 genes in 4 operons
Method: comparative genomics reconstruction; positions are relative to the first gene's start codon

Regulated operons:
Operon adcR-adcC-adcB-adcA
  Site: AATTAACCAGTAAATA at -77 (score 5.9)
  adcR (smi_2027): Zinc homeostasis trancsriptional regulator AdcR, MarR family
  adcC (smi_2026): Zinc ABC transporter, ATP-binding protein
  adcB (smi_2025): Zinc ABC transporter, permease protein
  adcA (smi_2024): Zinc ABC transporter, substrate-binding protein
Operon adhA2
  Site: ACTTTACCGGTAAATA at -114 (score 5.2)
  adhA2 (smi_0203): Alcohol dehydrogenase, zinc-containing
Operon lmb3-phtB
  Site: AATTAAATAGTTAAGG at -24 (score 5)
  lmb3 (smi_1143): Laminin-binding surface lipoprotein
  phtB (smi_1142): Histidine triad protein
Operon phtD2
  Site: TATTTACTGGTTAATT at -106 (score 5.1)
  phtD2 (smi_1141): Histidine triad protein
